MNXR170621: reaction in the MetaNetX namespace

Reaction: N(4)-{alpha-D-Man-(1->2)-alpha-D-Man-(1->3)-[alpha-D-Man-(1->2)-alpha-D-Man-(1->3)-[alpha-D-Man-(1->2)-alpha-D-Man-(1->6)]-alpha-D-Man-(1->6)]-beta-D-Man-(1->4)-beta-D-GlaNAc-(1->4)-beta-D-GlcNAc}-L-asparaginyl-[protein] (N-glucan mannose isomer 8A1,2,3B1,2) + beta-D-mannose = N(4)-(alpha-D-Man-(1->2)-alpha-D-Man-(1->2)-alpha-D-Man-(1->3)-[alpha-D-Man-(1->2)-alpha-D-Man-(1->3)-[alpha-D-Man-(1->2)-alpha-D-Man-(1->6)]-alpha-D-Man-(1->6)]-beta-D-Man-(1->4)-beta-D-GlcNAc-(1->4)-beta-D-GlcNAc)-L-asparaginyl-[protein] (N-glucan mannose isomer 9A1,2,3B1,2,3) + H2O
Not balanced or not checked.
Compounds:
- N(4)-{alpha-D-Man-(1->2)-alpha-D-Man-(1->3)-[alpha-D-Man-(1->2)-alpha-D-Man-(1->3)-[alpha-D-Man-(1->2)-alpha-D-Man-(1->6)]-alpha-D-Man-(1->6)]-beta-D-Man-(1->4)-beta-D-GlaNAc-(1->4)-beta-D-GlcNAc}-L-asparaginyl-[protein] (N-glucan mannose isomer 8A1,2,3B1,2) (MNXM1090808; rheaG:14011)
- beta-D-mannose (MNXM731842; chebi:28563), C6H12O6, charge 0, SMILES OC[C@H]1O[C@@H](O)[C@@H](O)[C@@H](O)[C@@H]1O
- N(4)-(alpha-D-Man-(1->2)-alpha-D-Man-(1->2)-alpha-D-Man-(1->3)-[alpha-D-Man-(1->2)-alpha-D-Man-(1->3)-[alpha-D-Man-(1->2)-alpha-D-Man-(1->6)]-alpha-D-Man-(1->6)]-beta-D-Man-(1->4)-beta-D-GlcNAc-(1->4)-beta-D-GlcNAc)-L-asparaginyl-[protein] (N-glucan mannose isomer 9A1,2,3B1,2,3) (MNXM1090859; rheaG:14356)
- H2O (WATER; mnx:WATER), H2O, charge 0, SMILES [H]O[H]

The same reaction in each source database:
- Rhea 56012: N(4)-(alpha-D-Man-(1->2)-alpha-D-Man-(1->2)-alpha-D-Man-(1->3)-[alpha-D-Man-(1->2)-alpha-D-Man-(1->3)-[alpha-D-Man-(1->2)-alpha-D-Man-(1->6)]-alpha-D-Man-(1->6)]-beta-D-Man-(1->4)-beta-D-GlcNAc-(1->4)-beta-D-GlcNAc)-L-asparaginyl-[protein] (N-glucan mannose isomer 9A1,2,3B1,2,3) + H2O = N(4)-{alpha-D-Man-(1->2)-alpha-D-Man-(1->3)-[alpha-D-Man-(1->2)-alpha-D-Man-(1->3)-[alpha-D-Man-(1->2)-alpha-D-Man-(1->6)]-alpha-D-Man-(1->6)]-beta-D-Man-(1->4)-beta-D-GlaNAc-(1->4)-beta-D-GlcNAc}-L-asparaginyl-[protein] (N-glucan mannose isomer 8A1,2,3B1,2) + beta-D-mannose
